Organism: Penicillium rubens (strain ATCC 28089 / DSM 1075 / NRRL 1951 / Wisconsin 54-1255) (Penicillium chrysogenum)

Sub-pathway: L-alpha-aminoadipate from 2-oxoglutarate
Step 1 of 5: Homocitrate synthase, mitochondrial, gene lys1, UniProt O94225, EC 2.3.3.14
  acetyl-CoA + 2-oxoglutarate + H2O => (2R)-homocitrate + CoA + H(+) [RHEA:12929]
  Cofactors: Mg(2+), Mn(2+)
  Location: Mitochondrion
  Evidence for the pathway: by similarity

Pathway: L-lysine biosynthesis via AAA pathway (amino-acid biosynthesis) in Penicillium rubens (strain ATCC 28089 / DSM 1075 / NRRL 1951 / Wisconsin 54-1255) (Penicillium chrysogenum).
